Organism: Escherichia coli K-12 MG1655
EC: 2.3.1.269
Location: Cell inner membrane; Multi-pass membrane protein
General function: Involved in N-acyltransferase activity
Specific function: Transfers the fatty acyl group on membrane lipoproteins

Reactions:
applipoprotein + PG(16:0/16:0) => 2-Acyl-sn-glycero-3-phosphoglycerol (N-C16:0) + lipoprotein

Metabolites:
2-Acyl-sn-glycero-3-phosphoethanolamine (N-C16:0); 2-Acyl-sn-glycero-3-phosphoglycerol (N-C16:0); PE(14:0/14:0); PG(16:0/16:0)

Gene Ontology:
Component: cell part; integral to membrane; intrinsic to membrane; membrane part
Function: acyltransferase activity; catalytic activity; hydrolase activity; hydrolase activity, acting on carbon-nitrogen (but not peptide) bonds; N-acyltransferase activity; transferase activity; transferase activity, transferring acyl groups; transferase activity, transferring acyl groups other than amino-acyl groups
Process: biosynthetic process; cellular macromolecule biosynthetic process; lipoprotein biosynthetic process; macromolecule biosynthetic process; metabolic process; nitrogen compound metabolic process

References:
PMID 9278503, PMID 15919996, PMID 8344936, PMID 2032623, PMID 16738553, PMID 8905232, PMID 1938881

Protein: Apolipoprotein N-acyltransferase (lnt, b0657, UniProt P23930); also called ALP N-acyltransferase, Copper homeostasis protein cutE